glycerol-1-phosphatase
KEGG ortholog K06116
Symbol: GPP
EC: 3.1.3.21

Reactions catalysed:
* sn-Glycerol 3-phosphate + H2O <=> Glycerol + Orthophosphate (R00841)

Pathways:
* Glycerolipid metabolism (map00561)
* Metabolic pathways (map01100)
* Biosynthesis of secondary metabolites (map01110)

Functional classification:
* Enzymes > 3. Hydrolases > 3.1  Acting on ester bonds > 3.1.3  Phosphoric-monoester hydrolases > 3.1.3.21  glycerol-1-phosphatase

Genes in model organisms:
* Saccharomyces cerevisiae (budding yeast): GPP2, GPP1

Cross-references:
* COG: COG0637
* GO: 0000121

References:
* Norbeck J et al. Purification and characterization of two isoenzymes of DL-glycerol-3-phosphatase from Saccharomyces cerevisiae. Identification of the corresponding GPP1 and GPP2 genes and evidence for osmotic regulation of Gpp2p expression by the osmosensing mitogen-activated protein kinase signal transduction pathway. J Biol Chem 271:13875-81 (1996) PMID:8662716
